Repetitive Transcranial Magnetic Stimulation-Associated Changes in Neocortical Metabolites in Major Depression: A Systematic Review
Repetitive Transcranial Magnetic Stimulation-Associated Changes in Neocortical Metabolites in Major Depression: A Systematic Review. Meghan A. Gonsalves, et al. Neuroimage Clin. 2022;35:103049. PMC9233277, F2

Hypothesized rTMS Intracellular Effects on the Glu/GABA-Gln Pathway. A schematic representation of hypothesized rTMS intracellular effects on the Glu/GABA-Gln cycle, overlaid on neural-astrocyte Glu/GABA-Gln pathway of . A: In the Glu-Gln pathway, green arrows represent rTMS-induced increases in glucose, phosphate-activated glutaminase (PAG), and glutamine synthetase (GS), leading to tricarboxylic acid (TCA) cycle upregulation and increased intracellular glutamate (Glu) and glutamine (Gln) production. B: In the GABA-Gln pathway, green arrows represent rTMS-induced increases in glucose, phosphate-activated glutaminase (PAG), glutamine synthetase (GS), and glutamate decarboxylase (GAD) leading to tricarboxylic acid (TCA) cycle upregulation and increased intracellular GABA and glutamine (Gln) production. (For interpretation of the references to colour in this figure legend, the reader is referred to the web version of this article.)
